Sitagliptin Phosphate
Mus musculus, Comparative Toxicogenomics Database, MeSH D000068900

Sitagliptin Phosphate results in decreased expression of mRNA:
- Nos2, Tgfb1, Tnf (PMID 22733167)

Sitagliptin Phosphate results in decreased expression of:
- Il13 (PMID 22733167)

Interactions in context:
- [[imeglimin co-treated with Sitagliptin Phosphate] affects the reaction [A mutant form affects the susceptibility to Glucose]] which affects the expression of GCG protein (PMID 36977210)
- [[imeglimin co-treated with Sitagliptin Phosphate] affects the reaction [A mutant form affects the susceptibility to Glucose]] which affects the expression of INS1 protein (PMID 36977210)
- Sitagliptin Phosphate affects the reaction [A mutant form affects the expression of GIP protein] (PMID 36977210)
- [Sitagliptin Phosphate co-treated with imeglimin] affects the reaction [A mutant form affects the expression of GCG protein] (PMID 36977210)
- [Sitagliptin Phosphate co-treated with imeglimin] affects the reaction [A mutant form affects the expression of INS1 protein] (PMID 36977210)
- [Sitagliptin Phosphate co-treated with imeglimin] affects the reaction [A mutant form affects the susceptibility to Glucose] (PMID 36977210)
- Sitagliptin Phosphate promotes the reaction [Dietary Fats results in increased expression of CXCL1 mRNA] (PMID 24534256)
- Sitagliptin Phosphate promotes the reaction [Dietary Fats results in increased expression of IL1B mRNA] (PMID 24534256)
- Sitagliptin Phosphate promotes the reaction [Dietary Fats results in increased expression of TNF mRNA] (PMID 24534256)

Effects on cell and tissue processes:
- [Dietary Fats co-treated with Sitagliptin Phosphate] results in increased apoptotic process, in Acinar Cells (PMID 24534256)
- Sitagliptin Phosphate promotes the reaction [Dietary Fats results in increased apoptotic process], in Acinar Cells (PMID 24534256)
- Sitagliptin Phosphate results in increased apoptotic process, in Acinar Cells (PMID 24534256)
- [Dietary Fats co-treated with Sitagliptin Phosphate] results in increased autophagy, in Acinar Cells (PMID 24534256)
- Sitagliptin Phosphate results in increased autophagy, in Acinar Cells (PMID 24534256)
- [Sitagliptin Phosphate results in decreased fat cell differentiation] which results in decreased lipid droplet formation, in 3T3-L1 Cells (PMID 32535096)
- Sitagliptin Phosphate results in decreased inflammatory response to antigenic stimulus, in Lung (PMID 22733167)
- [Sitagliptin Phosphate results in decreased interleukin-13 production] which results in decreased expression of IL13, in Lung (PMID 22733167)
- Sitagliptin Phosphate results in increased negative regulation of cytokine production involved in inflammatory response, in Lung (PMID 22733167)
